Caption: Schematic of shikimate pathway reactions. 3-dehydroshikimate and chorismate are highlighted in red as the precursors of hydrolysable tannins and proanthocyanidins, respectively. Abbreviations: phosphoenolpyruvate (PEP), erythrose 4-phosphate (E4P), inorganic phosphate (Pi), 3-deoxy-D-arabino-heptulosonate-7-phosphate synthase (DAHPS), 3-deoxy-D-arabino-heptulosonate-7-phosphate (DAHP), dehydroquinate synthase (DHQS), 3-dehydroquinate (3-DHQ), 3-dehydroquinate dehydratase (DHQD), 3-dehydroshikimate (3-DHS), shikimate dehydrogenase (SDH), shikimate kinase (SK), shikimate-3-phosphate (S3P), 5-enolpyruvylshikimate 3-phosphate synthase (EPSPS), 5-enolpyruvylshikimate-3-phosphate (EPSP), and chorismate synthase (CS). Adapted from ; ; ; .
Paper: Regulation of Plant Tannin Synthesis in Crop Species. José Mora, et al. Front Genet. 2022;13:870976. PMC9108539, F1
Pathway figure: Plant Tannin Synthesis in Crop Species
